Selenocysteinyl-tRNA(Sec) biosynthesis in Campylobacter lari (strain RM2100 / D67 / ATCC BAA-1060)

Class: Aminoacyl-tRNA biosynthesis

Sub-pathway: L-seryl-tRNA(Sec) from L-serine and tRNA(Sec)
Step 1 of 1: Serine--tRNA ligase, gene serS (Cla_0533), UniProt B9KFN2, EC 6.1.1.11
  tRNA(Ser) + L-serine + ATP = L-seryl-tRNA(Ser) + AMP + diphosphate + H(+) [RHEA:12292]
  tRNA(Sec) + L-serine + ATP = L-seryl-tRNA(Sec) + AMP + diphosphate + H(+) [RHEA:42580]
  Location: Cytoplasm
  Evidence for the pathway: by sequence model

Sub-pathway: selenocysteinyl-tRNA(Sec) from L-seryl-tRNA(Sec) (bacterial route)
Step 1 of 1: L-seryl-tRNA(Sec) selenium transferase, gene selA (Cla_1286), UniProt B9KDG5, EC 2.9.1.1
  L-seryl-tRNA(Sec) + selenophosphate + H(+) = L-selenocysteinyl-tRNA(Sec) + phosphate [RHEA:22728]
  Cofactors: pyridoxal 5'-phosphate
  Location: Cytoplasm
  Evidence for the pathway: by sequence model
